EC 1.1.1.307: D-xylose reductase [NAD(P)H] (BRENDA) (part 2 of 3)
Reaction: xylitol + NAD(P)+ = D-xylose + NAD(P)H + H+

Zeng, Q.K.; Du, H.L.; Wang, J.F.; Wei, D.Q.; Wang, X.N.; Li, Y.X.; Lin, Y. Reversal of coenzyme specificity and improvement of catalytic efficiency of Pichia stipitis xylose reductase by rational site-directed mutagenesis (2009), Biotechnol. Lett., 31, 1025-1029.
Organisms: Scheffersomyces stipitis
Protein: XYL1 (P31867)
Substrates and products: D-xylose + NADH + H+ -> xylitol + NAD+; D-xylose + NADPH + H+ -> xylitol + NADP+
KM: 0.01 mM for NADH (mutant K21A/N272D, pH 6.5, 35°C); 0.02 mM for NADH (wild-type, pH 6.5, 35°C); 0.03 mM for NADH (mutant K21A, pH 6.5, 35°C); 0.03 mM for NADPH (wild-type, pH 6.5, 35°C); 33 mM for D-xylose (wild-type, cosubstrate NADPH, pH 6.5, 35°C); 67 mM for D-xylose (mutant K21A/N272D, cosubstrate NADH, pH 6.5, 35°C); 67 mM for D-xylose (wild-type, cosubstrate NADH, pH 6.5, 35°C); 167 mM for D-xylose (mutant K21A, cosubstrate NADH, pH 6.5, 35°C)
kcat: 4.7 s-1 for NADH (mutant K21A, pH 6.5, 35°C); 12.7 s-1 for NADH (mutant K21A/N272D, pH 6.5, 35°C); 13.1 s-1 for NADH (wild-type, pH 6.5, 35°C); 40.27 s-1 for NADPH (wild-type, pH 6.5, 35°C)
kcat/KM: 146.8 mM-1 s-1 for NADH (mutant K21A, pH 6.5, 35°C); 614 mM-1 s-1 for NADH (wild-type, pH 6.5, 35°C); 1271 mM-1 s-1 for NADH (mutant K21A/N272D, pH 6.5, 35°C); 1592 mM-1 s-1 for NADPH (wild-type, pH 6.5, 35°C)
Specific activity: 2.4 µmol/min/mg (mutant K21A, substrate NADH, pH 6.5, 35°C); 5 µmol/min/mg (mutant K21A, substrate NADPH, pH 6.5, 35°C); 6.6 µmol/min/mg (wild-type, substrate NADH, pH 6.5, 35°C); 20.3 µmol/min/mg (wild-type, substrate NADPH, pH 6.5, 35°C)
Variants: K21A (strong preference for NADH over NADPH); K21A/N272D (catalytic efficiency is almost 9fold that of the K21A mutant and 2fold that of the wild-type enzyme. Strong preference for NADH over NADPH)
Subunits: x * 36000, SDS-PAGE of recombinant enzyme
Molecular weight: 36000 Da (x * 36000, SDS-PAGE of recombinant enzyme)
Cloning: expression in Escherichia coli
Purification: recombinant enzyme

Runquist, D.; Hahn-Haegerdal, B.; Bettiga, M. Increased ethanol productivity in xylose-utilizing Saccharomyces cerevisiae via a randomly mutagenized xylose reductase (2010), Appl. Environ. Microbiol., 76, 7796-7802.
Organisms: Saccharomyces cerevisiae, Saccharomyces cerevisiae TMB 3420
Natural substrates and products: xylitol + NAD+ <=> D-xylose + NADH + H+ [Saccharomyces cerevisiae, Saccharomyces cerevisiae TMB 3420]; xylitol + NADP+ <=> D-xylose + NADPH + H+ [Saccharomyces cerevisiae, Saccharomyces cerevisiae TMB 3420]
Cofactors: NAD+ [Saccharomyces cerevisiae]; NADH [Saccharomyces cerevisiae]; NADP+ [Saccharomyces cerevisiae]; NADPH [Saccharomyces cerevisiae]
Variants: N272D (site-directed mutagenesis, results in strain TMB 3422, the mutation enables the yeast for anaerobic growth on xylose displayed higher aerobic growth rates) [Saccharomyces cerevisiae]; N272D/P275Q (site-directed mutagenesis, results in strain TMB 3421, the mutations enable the yeast for anaerobic growth on xylose displayed higher aerobic growth rates) [Saccharomyces cerevisiae]; P275Q (site-directed mutagenesis, results in strain TMB 3423, the mutation enables the yeast for anaerobic growth on xylose displayed higher aerobic growth rates) [Saccharomyces cerevisiae]
Cloning: gene XYL1 [Saccharomyces cerevisiae]

Jeon, W.Y.; Yoon, B.H.; Ko, B.S.; Shim, W.Y.; Kim, J.H. Xylitol production is increased by expression of codon-optimized Neurospora crassa xylose reductase gene in Candida tropicalis (2012), Bioprocess Biosyst. Eng., 35, 191-198.
Organisms: Candida tropicalis, Candida tropicalis ATCC 20336
Natural substrates and products: xylitol + NAD+ <=> D-xylose + NADH + H+ [Candida tropicalis, Candida tropicalis ATCC 20336]; xylitol + NADP+ <=> D-xylose + NADPH + H+ [Candida tropicalis, Candida tropicalis ATCC 20336]
Cofactors: NAD+ [Candida tropicalis]; NADH [Candida tropicalis]; NADP+ [Candida tropicalis]; NADPH [Candida tropicalis]
Specific activity: 2.86 µmol/min/mg (recombinant strain LNG2, pH 7.0, 25°C, xylose reduction with NADPH) [Candida tropicalis]
Function: metabolism (xylose reductase is the first enzyme in D-xylose metabolism, catalyzing the reduction of D-xylose to xylitol) [Candida tropicalis]
Expression: down-regulated (formation of xylose reductase in the yeast Candida tropicalis is significantly repressed in cells grown on medium that contains glucose as carbon and energy source, because of the repressive effect of glucose) [Candida tropicalis]
Variants: xylitol production is increased by expression of codon-optimized Neurospora crassa xylose reductase gene under control of a constitutive glyceraldehyde-3-phosphate dehydrogenase promoter in a Candida tropicalis xylitol dehydrogenase gene (XYL2)-disrupted strain resulting in recombinant strain LNG2, overview [Candida tropicalis]
pH optimum: 7 (assay at) [Candida tropicalis]
Temperature optimum: 25 °C (assay at) [Candida tropicalis]
Names used: xylose reductase [Candida tropicalis]

Krahulec, S.; Klimacek, M.; Nidetzky, B. Analysis and prediction of the physiological effects of altered coenzyme specificity in xylose reductase and xylitol dehydrogenase during xylose fermentation by Saccharomyces cerevisiae (2012), J. Biotechnol., 158, 192-202.
Organisms: Saccharomyces cerevisiae
Reaction and mechanism: xylitol + NAD(P)+ = D-xylose + NAD(P)H + H+ (ordered bi-substrate mechanism in which the coenzyme binds first)
Natural substrates and products: xylitol + NAD+ <=> D-xylose + NADH + H+; xylitol + NADP+ <=> D-xylose + NADPH + H+ (product: NADPH is the preferred cofactor)
Cofactors: NAD+; NADH; NADP+; NADPH (preferred cofactor)
KM: kinetics of wild-type and mutant enzymes, detailed overview; 0.003 mM for NADPH (pH 7.0, 25°C, wild-type enzyme); 0.017 mM for NADPH (pH 7.0, 25°C, mutant N276D); 0.026 mM for NADH (pH 7.0, 25°C, mutant N276D); 0.038 mM for NADH (pH 7.0, 25°C, wild-type enzyme); 0.041 mM for NADH (pH 7.0, 25°C, mutant K274M/N276D); 0.075 mM for NADPH (pH 7.0, 25°C, mutant K274M); 0.128 mM for NADPH (pH 7.0, 25°C, mutant K274M/N276D); 0.38 mM for NADH (pH 7.0, 25°C, mutant K274M); 96 mM for D-xylose (pH 7.0, 25°C, wild-type enzyme, with NADPH); 99 mM for D-xylose (pH 7.0, 25°C, mutant N276D, with NADH); 106 mM for D-xylose (pH 7.0, 25°C, mutant K274M/N276D, with NADH); 142 mM for D-xylose (pH 7.0, 25°C, wild-type enzyme, with NADH); 170 mM for D-xylose (pH 7.0, 25°C, mutant N276D, with NADPH); 229 mM for D-xylose (pH 7.0, 25°C, mutant K274M, with NADH); 506 mM for D-xylose (pH 7.0, 25°C, mutant K274M, with NADPH); 722 mM for D-xylose (pH 7.0, 25°C, mutant K274M/N276D, with NADPH)
kcat: 3-6 s-1 for D-xylose (pH 7.0, 25°C, mutant K274M, with NADPH); 11 s-1 for D-xylose (pH 7.0, 25°C, wild-type enzyme, with NADH); 12 s-1 for D-xylose (pH 7.0, 25°C, mutant K274M/N276D, with NADH); 13 s-1 for D-xylose (pH 7.0, 25°C, wild-type enzyme, with NADPH); 14 s-1 for D-xylose (pH 7.0, 25°C, mutant N276D, with NADH); 19 s-1 for D-xylose (pH 7.0, 25°C, mutant K274M, with NADH); 30 s-1 for D-xylose (pH 7.0, 25°C, mutant K274M/N276D, with NADPH); 37 s-1 for D-xylose (pH 7.0, 25°C, mutant N276D, with NADPH)
Variants: K274M (site-directed mutagenesis, the mutant enzyme shows increased activity and altered kinetics compared to the wild-type enzyme); K74M/N276D (site-directed mutagenesis, the mutant enzyme shows increased activity and altered kinetics compared to the wild-type enzyme); coenzyme specificities of the NADPH-preferring xylose reductase and the NAD+-dependent xylitol dehydrogenase, EC 1.1.1.9, are targeted in previous studies by protein design or evolution with the aim of improving the recycling of NADH or NADPH in their two-step pathway, converting xylose to xylulose. Yeast strains expressing variant pairs of both enzymes that according to in vitro kinetic data are suggested to be much better matched in coenzyme usage than the corresponding pair of wild-type enzymes, exhibit widely varying capabilities for xylose fermentation, bi-substrate kinetic analysis, and statistical analysis, overview. Engineered strains of Saccharomyces cerevisiae have engineered forms of xylose reductase or xylose dehydrogenase and improved performance in xylose fermentation; N276D (site-directed mutagenesis, the mutant enzyme shows increased activity and altered kinetics compared to the wild-type enzyme)
pH optimum: 7 (assay at)
Temperature optimum: 25 °C (assay at)
Names used: xylose reductase

Bolotnikova, O.; Meshcheryakova, O.; Mikhailova, N.; Ginak, A. Metabolic properties of Pachysolen tannophilus mutants producing xylitol and ethanol from D-xylose (2015), Microbiology, 84, 485-490.
Organisms: Pachysolen tannophilus, Pachysolen tannophilus 22-Y-1532
Natural substrates and products: D-xylose + NADPH + H+ -> xylitol + NADP+ [Pachysolen tannophilus, Pachysolen tannophilus 22-Y-1532]
Cofactors: NADH [Pachysolen tannophilus]; NADPH (preferred cofactor) [Pachysolen tannophilus]
Names used: NADH/NADPH-xylose reductase [Pachysolen tannophilus]

Zhang, C.; Zong, H.; Zhuge, B.; Lu, X.; Fang, H.; Zhuge, J. Production of xylitol from D-xylose by overexpression of xylose reductase in osmotolerant yeast Candida glycerinogenes WL2002-5 (2015), Appl. Biochem. Biotechnol., 176, 1511-1527.
Organisms: Scheffersomyces stipitis
Application: synthesis (expression in Candida glycerinogenes WL2002-5, the recombinant strain produces xylitol from D-xylose using glycerol as a cosubstrate for cell growth and NAD (P) H regeneration. 100 g/L D-xylose is completely converted into xylitol when at least 20 g/l glycerol is used as a co-substrate. The strain accumulates 2.1fold increased xylitol concentration over those cells grown on glucose as co-substrate, with a volumetric productivity of 0.83 g/l/h, and a xylitol yield of 98% xylose)
Names used: XYL1

Kim, J.S.; Park, J.B.; Jang, S.W.; Ha, S.J. Enhanced xylitol production by mutant Kluyveromyces marxianus 36907-FMEL1 due to improved xylose reductase activity (2015), Appl. Biochem. Biotechnol., 176, 1975-1984.
Organisms: Kluyveromyces marxianus, Kluyveromyces marxianus ATCC 36907
Protein: A0A0H3Y829 [Kluyveromyces marxianus, Kluyveromyces marxianus ATCC 36907]
Substrates and products: D-xylose + NADH + H+ -> xylitol + NAD+ [Kluyveromyces marxianus, Kluyveromyces marxianus ATCC 36907]; D-xylose + NADPH + H+ -> xylitol + NADP+ [Kluyveromyces marxianus, Kluyveromyces marxianus ATCC 36907]
Cofactors: NADH (the ratio of NADH-linked to NADPH-linked activity is 1.92) [Kluyveromyces marxianus]; NADPH (the ratio of NADH-linked to NADPH-linked activity is 1.92) [Kluyveromyces marxianus]
Variants: C36Y (about 2fold increase in activity. The ratios of NADH-linked and NADPH-linked activities are changed from 1.92 to 1.30) [Kluyveromyces marxianus]
Names used: XYL1 [Kluyveromyces marxianus]

Zheng, Y.; Yu, X.; Li, T.; Xiong, X.; Chen, S. Induction of D-xylose uptake and expression of NAD(P)H-linked xylose reductase and NADP+-linked xylitol dehydrogenase in the oleaginous microalga Chlorella sorokiniana (2014), Biotechnol. Biofuels, 7, 125.
Organisms: Chlorella sorokiniana, Chlorella sorokiniana UTEX 1602
Natural substrates and products: xylitol + NADP+ <=> D-xylose + NADPH + H+ [Chlorella sorokiniana, Chlorella sorokiniana UTEX 1602]
Substrates and products: D-xylose + NADH + H+ <=> xylitol + NAD+ [Chlorella sorokiniana, Chlorella sorokiniana UTEX 1602]; D-xylose + NADPH + H+ <=> xylitol + NADP+ (preferred substrates) [Chlorella sorokiniana, Chlorella sorokiniana UTEX 1602]
Cofactors: the enzyme uses both NADPH and NADH but prefers NADPH, the activity with NADPH is about 5fold higher than that with NADH [Chlorella sorokiniana]; NAD+ [Chlorella sorokiniana]; NADH [Chlorella sorokiniana]; NADH (5fold higher activity with NADPH than with NADH) [Chlorella sorokiniana]; NADP+ [Chlorella sorokiniana]; NADPH [Chlorella sorokiniana]; NADPH (5fold higher activity with NADPH than with NADH) [Chlorella sorokiniana]
Specific activity: 0.021 µmol/min/mg (crude enzyme extract, induced cells, pH 6.0, 40°C) [Chlorella sorokiniana]; 0.027 µmol/min/mg (crude enzyme extract, induced cells, pH 6.0, 70°C) [Chlorella sorokiniana]
Function: metabolism (D-glucose-induced algal cells exhibit a remarkably increased D-xylose uptake rate. The uptake of D-xylose activates the related metabolic pathway, and the activities of a NAD(P)H-linked xylose reductase XR and NADP+-linked xylitol dehydrogenase XDH are detected in C. sorokiniana. Compared with the culture in the dark, the consumption of D-xylose increases 2fold under light but decreases to the same level with addition of 3-(3,4-dichlorophenyl)-1,1-dimethylurea) [Chlorella sorokiniana]; the transportation of D-xylose across the cell membrane of Chlorella sorokiniana is realized by an inducible hexose symporter. The uptake of D-xylose subsequently activates the expression of key catalytic enzymes that enables D-xylose entering central metabolism [Chlorella sorokiniana]
Expression: up-regulated (D-xylose uptake induces the enzyme, together with the NADP+-linked xylitol dehydrogenase, EC 1.1.1.10) [Chlorella sorokiniana]; up-regulated (induction by presence of D-xylose in culture medium) [Chlorella sorokiniana]
Source tissue: cell culture [Chlorella sorokiniana]; D-xylose utilization by the oleaginous microalga Chlorella sorokiniana. Compared with the culture in the dark, the consumption of D-xylose increased 2fold under light [Chlorella sorokiniana]
pH optimum: 6 [Chlorella sorokiniana]
pH range: 5.5-9 (about 90% of maximal activity at pH 5.5, 60% at pH 9.0, and maximal activity at pH 6.0) [Chlorella sorokiniana]
Temperature optimum: 70 °C [Chlorella sorokiniana]
Application: synthesis (the microalga Chlorella sorokiniana and provide a target for genetic engineering to improve D-xylose utilization for microalgal lipid production) [Chlorella sorokiniana]
Names used: NAD(P)H-linked xylose reductase [Chlorella sorokiniana]

Tani, T.; Taguchi, H.; Akamatsu, T. Analysis of metabolisms and transports of xylitol using xylose- and xylitol-assimilating Saccharomyces cerevisiae (2017), J. Biosci. Bioeng., 123, 613-620 .
Organisms: Scheffersomyces stipitis, Scheffersomyces stipitis ATCC 58785, Scheffersomyces stipitis NBRC 10063, Scheffersomyces stipitis NRRL Y-11545
Protein: XYL1 (P31867) [Scheffersomyces stipitis, Scheffersomyces stipitis ATCC 58785, Scheffersomyces stipitis NBRC 10063, Scheffersomyces stipitis NRRL Y-11545]
Natural substrates and products: D-xylose + NADH + H+ <=> xylitol + NAD+ [Scheffersomyces stipitis, Scheffersomyces stipitis NRRL Y-11545, Scheffersomyces stipitis NBRC 10063, Scheffersomyces stipitis ATCC 58785]; D-xylose + NADPH + H+ <=> xylitol + NADP+ [Scheffersomyces stipitis, Scheffersomyces stipitis NRRL Y-11545, Scheffersomyces stipitis NBRC 10063, Scheffersomyces stipitis ATCC 58785]
Cofactors: NAD+ [Scheffersomyces stipitis]; NADH [Scheffersomyces stipitis]; NADP+ [Scheffersomyces stipitis]; NADPH [Scheffersomyces stipitis]
Function: metabolism (in anaerobic culture, NAD+ generated in the NAD(P)H-dependent xylose reductase reaction is likely needed in the NAD+-dependent xylitol dehydrogenase reaction, whereas in aerobic culture, the NAD+ generated by oxidation of NADH in the mitochondria is required in the xylitol dehydrogenase reaction, analysis of the relationship between NAD(P)+/NAD(P)H redox balances and metabolisms of xylose or xylitol as carbon sources in aerobic and anaerobic batch cultures of recombinant Saccharomyces cerevisiae in a complex medium containing 20 g/l xylose or 20 g/l xylitol at pH 5.0 and 30°C. Addition of acetaldehyde (an effective oxidizer of NADH) increases the xylitol consumption by the anaerobically cultured strain. Gal2 and Fps1 transport xylitol both inward and outward and play a role in xylitol consumption importing xylitol into the cytosol and exporting it from the cells) [Scheffersomyces stipitis]
Variants: recombinant enzyme expression in differently engineered Saccharomyces cerevisiae strains SCF201 and SCF202, aerobic or anaerobic batch fermentation cultures, measurement of xylitol consumption and ethanol production, analysis of culture condition effects, overview [Scheffersomyces stipitis]
pH optimum: 5 (in vivo assay at) [Scheffersomyces stipitis]
Temperature optimum: 30 °C (in vivo assay at) [Scheffersomyces stipitis]
Cloning: gene xyl1, recombinant enzyme expression in Saccharomyces cerevisiae, different NAM34-4C (MATalpha) strain derivatives' genotypes and phenotypes, e.g. transformants of SCB38 with kanMX DNA or XM1, overview. XM1 is the DNA fragment carrying the genetic structure TDH3p-XYL1-TDH3t-TDH3p-XYL2-TDH3t-TDH3p-XKS1-TDH3t, including TDH3 promoter, TDH3 terminator, Scheffersomyces (Pichia) stipitis genes XYL1 (encoding NAD(P)H-dependent xylose reductase) and XYL2 (encoding NAD+-dependent xylitol dehydrogenase), and the endogenous XKS1 (encoding the Saccharomyces cerevisiae xylulokinase) [Scheffersomyces stipitis]
Names used: NAD(P)H-dependent xylose reductase [Scheffersomyces stipitis]; XYL1 [Scheffersomyces stipitis]

Park, J.B.; Kim, J.S.; Kweon, D.H.; Kweon, D.H.; Seo, J.H.; Ha, S.J. Overexpression of endogenous xylose reductase enhanced xylitol productivity at 40°C by thermotolerant yeast Kluyveromyces marxianus (2019), Appl. Biochem. Biotechnol., 189, 459-470 .
Organisms: Kluyveromyces marxianus, Kluyveromyces marxianus BCC 29191, Kluyveromyces marxianus DMKU3-1042, Kluyveromyces marxianus NBRC 104275
Protein: W0T4K1 [Kluyveromyces marxianus, Kluyveromyces marxianus BCC 29191, Kluyveromyces marxianus DMKU3-1042, Kluyveromyces marxianus NBRC 104275]
Natural substrates and products: D-xylose + NADPH + H+ <=> xylitol + NADP+ [Kluyveromyces marxianus, Kluyveromyces marxianus NBRC 104275, Kluyveromyces marxianus BCC 29191, Kluyveromyces marxianus DMKU3-1042]
Cofactors: NADP+ [Kluyveromyces marxianus]; NADPH [Kluyveromyces marxianus]
Function: malfunction (overexpression of endogenous XR enhances xylitol productivity at 40°C by thermotolerant Kluyveromyces marxianus, high-temperature xylose consumption and xylitol production rates of the mKmXYL1 gene-overexpressing strain are compared to those of the parental strain KCTC17555DELTAURA3) [Kluyveromyces marxianus]
Variants: construction of the engineered Kluyveromyces marxianus strain 17555-JBP2 by random multi-copy integration of the mutated KmXYL1 gene exhibits two more copies of mKmXY1 genes and a 9.63fold elevation in transcription of NAD(P)H-dependent XR, optimization of bioreactor fermentation conditions (agitation speed), high-temperature (40°C) xylitol productivity of strain 17555-JBP2, which then shows an 81% improvement relative to the parental strain. Method development and optimization, overview [Kluyveromyces marxianus]
pH optimum: 7.4 (assay at) [Kluyveromyces marxianus]
Temperature optimum: 40 °C (higher activity compared to 30°C) [Kluyveromyces marxianus]
Temperature range: 30-45 °C (assay at) [Kluyveromyces marxianus]
Cloning: gene xyl1, random multi-copy integration of the mutated KmXYL1 (mKmXYL1) gene is carried out using thermotolerant yeast Kluyveromyces marxianus strain KCTC17555DELTAURA3, in order to enhance xylitol production. After multi-copy integration, the highest xylitol producing strain is isolated and named Kluyveromyces marxianus 17555-JBP2. This strain exhibits 440% higher xylitol production than the parental strain at 30°C. Quantitative real-time PCR and transcriptome analysis demonstrate that, relative to the parent strain, Kluyveromyces marxianus strain 17555-JBP2 exhibits two more copies of mKmXY1 genes and a 9.63fold elevation in transcription of NAD(P)H-dependent XR [Kluyveromyces marxianus]
Names used: KmXYL1 [Kluyveromyces marxianus]; NAD(P)H-dependent D-xylose reductase (UniProt) [Kluyveromyces marxianus]; NAD(P)H-dependent XR [Kluyveromyces marxianus]; xylose reductase [Kluyveromyces marxianus]

Jo, J.H.; Park, Y.C.; Jin, Y.S.; Seo, J.H. Construction of efficient xylose-fermenting Saccharomyces cerevisiae through a synthetic isozyme system of xylose reductase from Scheffersomyces stipitis (2017), Biores. Technol., 241, 88-94 .
Organisms: Scheffersomyces stipitis, Scheffersomyces stipitis ATCC 58785, Scheffersomyces stipitis NBRC 10063, Scheffersomyces stipitis NRRL Y-11545
Protein: XYL1 (P31867) [Scheffersomyces stipitis, Scheffersomyces stipitis ATCC 58785, Scheffersomyces stipitis NBRC 10063, Scheffersomyces stipitis NRRL Y-11545]
Natural substrates and products: xylitol + NAD(P)+ <=> D-xylose + NAD(P)H + H+ [Scheffersomyces stipitis, Scheffersomyces stipitis NRRL Y-11545, Scheffersomyces stipitis NBRC 10063, Scheffersomyces stipitis ATCC 58785]
Cofactors: NAD+ [Scheffersomyces stipitis]; NADH [Scheffersomyces stipitis]; NADP+ [Scheffersomyces stipitis]; NADPH [Scheffersomyces stipitis]
Function: metabolism (one xylose-assimilating pathway consists of xylose reductase (XR, XYL1) and xylitol dehydrogenase (XDH, XYL2, EC 1.1.1.9) from Scheffersomyces stipitis. XR reduces xylose to xylitol by using NAD(P)H as cofactor and XDH further oxidizes xylitol to xylulose using NAD+. While the XR-XDH pathway can offer higher metabolic fluxes than the xylose isomerase (XI) pathway, it accumulates xylitol which is produced due to cofactor imbalance caused by different cofactor requirement between XR and XDH) [Scheffersomyces stipitis]
Variants: construction of efficient xylose-fermenting Saccharomyces cerevisiae strain DXS through a synthetic isozyme system of xylose reductase from Scheffersomyces stipitis. The xylose-metabolic genes XYL1, XYL2 (EC 1.1.1.9), and XYL3 (EC 2.7.1.17) from Scheffersomyces stipitis are introduced into Saccharomyces cerevisiae. Construction of control strains SR6 and MM through random integration of the XR (NADPH) or mXR (NADH) expression cassette, respectively, at the multipled elements of the genome of Saccharomyces cerevisiae strain D452-2. Fermentation parameters of engineered Saccharomyces cerevisiae strains in mixed sugar fermentations (glucose and xylose), overview [Scheffersomyces stipitis]
Cloning: gene xyl1, the xylose-metabolic gene XYL1 from Scheffersomyces stipitis are introduced into Saccharomyces cerevisiae [Scheffersomyces stipitis]
Names used: XYL1 [Scheffersomyces stipitis]; xylose reductase [Scheffersomyces stipitis]

Jin, L.Q.; Yang, B.; Xu, W.; Chen, X.X.; Jia, D.X.; Liu, Z.Q.; Zheng, Y.G. Immobilization of recombinant Escherichia coli whole cells harboring xylose reductase and glucose dehydrogenase for xylitol production from xylose mother liquor (2019), Biores. Technol., 285, 121344 .
Organisms: Rhizopus arrhizus
Protein: xyl1 (W5RZ21)
Natural substrates and products: D-xylose + NADPH + H+ <=> xylitol + NADP+
Cofactors: NADP+; NADPH
Variants: cells of recombinant Escherichia coli strain BL21(DE3)/pCDFDuet-1-XR-GDH coexpressing xylose reductase (XR) and glucose dehydrogenase (GDH) are immobilized and applied for the production of xylitol from xylose mother liquor (XML). Various immobilization methods are screened and the cross-linking approach with diatomite and polyetherimide as the raw materials and glutaraldehyde as the cross-linking agent is the optimal one, and the recovery activity reached of 80.3% after immobilization. The half-life of immobilized cells is 1.52times to that of free cells. Batch experiments show that the enzyme activity of immobilized cells remains 70.5% of initial activity after 10 batches and the space-time yield of xylitol reaches of 11.5 g/l/h. Method development and optimization, overview
pH optimum: 8 (recombinant enzyme)
pH range: 7-9 (over 80% of maximal activity, immobilized cells); 7-8 (over 80% of maximal activity, free cells)
Temperature optimum: 30 °C (recombinant enzyme)
Temperature range: 20-40 °C (over 60% of maximal activity, immobilized cells); 20-30 °C (over 60% of maximal activity, free cells)
Storage: 4°C, immobilized cells highly retain activity compared to free cells after storage for 20 days at 30°C. The immobilized cells maintain over 50% of their original activity after storage for 20 days at 4°C, while the catalytic activity of free cells decreases to approximately 50% after storage for 12 days at 4°C and to 30% after storage for 20 days at 4°C
Cloning: functional recombinant co-expression of xylose reductase (XR) from Rhizopus oryzae and glucose dehydrogenase (GDH) from Exiguobacterium sibiricum in Escherichia coli strain BL21(DE3)
Application: synthesis (the enzyme can be used for industrial production of xylitol from waste xylose mother liquor. Production of xylitol from xylose mother liquor by immobilized Escherichia coli cells containing xylose reductase and glucose dehydrogenase, overview. The immobilization of Escherichia coli strain BL21(DE3)/ pCDFDuet-1-XR-GDH cells results in an increase of storage stability which can expand its potential applications in industries)

Guirimand, G.G.Y.; Bamba, T.; Matsuda, M.; Inokuma, K.; Morita, K.; Kitada, Y.; Kobayashi, Y.; Yukawa, T.; Sasaki, K.; Ogino, C.; Hasunuma, T.; Kondo, A. Combined cell surface display of beta-D-glucosidase (BGL), maltose transporter (MAL11), and overexpression of cytosolic xylose reductase (XR) in Saccharomyces cerevisiae enhance cellobiose/xylose coutilization for xylitol bioproduction from lignocellulosic B (2019), Biotechnol. J., 14, e1800704 .
Organisms: Scheffersomyces stipitis, Scheffersomyces stipitis ATCC 58785, Scheffersomyces stipitis NBRC 10063, Scheffersomyces stipitis NRRL Y-11545
Protein: XYL1 (P31867) [Scheffersomyces stipitis, Scheffersomyces stipitis ATCC 58785, Scheffersomyces stipitis NBRC 10063, Scheffersomyces stipitis NRRL Y-11545]
Natural substrates and products: D-xylose + NADPH + H+ <=> xylitol + NADP+ [Scheffersomyces stipitis, Scheffersomyces stipitis NRRL Y-11545, Scheffersomyces stipitis NBRC 10063, Scheffersomyces stipitis ATCC 58785]
Cofactors: NADP+ [Scheffersomyces stipitis]; NADPH [Scheffersomyces stipitis]
Localisation: cytosol [Scheffersomyces stipitis]
Variants: xylitol is produced from lignocellulosic biomass by a recombinant strain of Saccharomyces cerevisiae strain YPH499-SsXR-AaBGL expressing cytosolic Scheffersomyces stipitis xylose reductase (SsXR), along with Aspergillus aculeatus beta-glucosidase 1 (AaBGL) displayed on the cell surface. The simultaneous co-fermentation of cellobiose/xylose by this strain leads to an about 2.5fold increase in xylitol/xylose ratio compared to the use of a glucose/xylose mixture as a substrate. Further improvement in the xylose uptake by the cell is achieved by a broad evaluation of several homologous and heterologous transporters. Homologous maltose transporter (ScMAL11) shows the best performance in xylose transport and is used to generate the strain YPH499-XRScMAL11-BGL with a significantly improved xylitol production capacity from cellobiose/xylose co-utilization. Method evaluation and optimization, overview [Scheffersomyces stipitis]
pH optimum: 7 (assay at) [Scheffersomyces stipitis]
Temperature optimum: 30 °C (assay at) [Scheffersomyces stipitis]
Cloning: gene xyl1, recombinant expression of Xyl1 in Saccharomyces cerevisiae strain YPH499, co-expression with Aspergillus aculeatus beta-glucosidase 1 (AaBGL) and endogenous maltose transporter ScMAL11 [Scheffersomyces stipitis]
Names used: SsXR [Scheffersomyces stipitis]; XYL1 [Scheffersomyces stipitis]; xylose reductase [Scheffersomyces stipitis]

Kim, H.; Lee, H.S.; Park, H.; Lee, D.H.; Boles, E.; Chung, D.; Park, Y.C. Enhanced production of xylitol from xylose by expression of Bacillus subtilis arabinose H+ symporter and Scheffersomyces stipitis xylose reductase in recombinant Saccharomyces cerevisiae (2017), Enzyme Microb. Technol., 107, 7-14 .
Organisms: Scheffersomyces stipitis, Scheffersomyces stipitis ATCC 58785, Scheffersomyces stipitis NBRC 10063, Scheffersomyces stipitis NRRL Y-11545
Protein: XYL1 (P31867) [Scheffersomyces stipitis, Scheffersomyces stipitis ATCC 58785, Scheffersomyces stipitis NBRC 10063, Scheffersomyces stipitis NRRL Y-11545]
Natural substrates and products: D-xylose + NADPH + H+ <=> xylitol + NADP+ [Scheffersomyces stipitis, Scheffersomyces stipitis NRRL Y-11545, Scheffersomyces stipitis NBRC 10063, Scheffersomyces stipitis ATCC 58785]
Cofactors: NADP+ [Scheffersomyces stipitis]; NADPH [Scheffersomyces stipitis]
Variants: enhanced production of xylitol from xylose by expression of Bacillus subtilis arabinose:H+ symporter and Scheffersomyces stipitis xylose reductase in recombinant Saccharomyces cerevisiae [Scheffersomyces stipitis]
pH optimum: 6 (D-xylose reduction assay at) [Scheffersomyces stipitis]
Temperature optimum: 30 °C (assay at) [Scheffersomyces stipitis]
Cloning: gene, recombinant expression in Saccharomyces cerevisiae strains D452-2 or EBY.VW4000, coexpression with Bacillus subtilis arabinose:H+ symporter (AraE). AraE and XYL1 expression leads to 18fold higher xylitol production compared to control strain D452-2, AraE takes up xylose efficiently and gives the engineered Saccharomyces cerevisiae strain DXXA high xylitol productivity, while the yeast wild-type shows an inefficient transport of xylose. Method optimization, overview [Scheffersomyces stipitis]
Names used: NAD(P)H-dependent D-xylose reductase (UniProt) [Scheffersomyces stipitis]; XYL1 [Scheffersomyces stipitis]

Mouro, A.; Santos, A.; Agnolo, D.; Gubert, G.; Bon, E.; Rosa, C.; Fonseca, C.; Stambuk, B. Combining xylose reductase from Spathaspora arborariae with xylitol dehydrogenase from Spathaspora passalidarum to promote xylose consumption and fermentation into xylitol by Saccharomyces cerevisiae (2020), Fermentation, 6, 72 .
Organisms: Spathaspora arborariae, Spathaspora arborariae UFMG-HM.19.1AT
Protein: isolated from rotting wood in Minas Gerais, Brazil [Spathaspora arborariae, Spathaspora arborariae UFMG-HM.19.1AT]
Natural substrates and products: D-xylose + NADH + H+ <=> xylitol + NAD+ [Spathaspora arborariae, Spathaspora arborariae UFMG-HM.19.1AT]; D-xylose + NADPH + H+ <=> xylitol + NADP+ [Spathaspora arborariae, Spathaspora arborariae UFMG-HM.19.1AT]
Substrates and products: D-xylose + NADH + H+ <=> xylitol + NAD+ (about 25% of the activity with NADPH) [Spathaspora arborariae, Spathaspora arborariae UFMG-HM.19.1AT]; D-xylose + NADPH + H+ <=> xylitol + NADP+ (NADPH is the preferred cofactor) [Spathaspora arborariae, Spathaspora arborariae UFMG-HM.19.1AT]
Cofactors: Spathaspora arborariae xylose reductase accepts both NADH and NADPH as co-substrates, gene SpXYL1.1 encodes for a xylose reductase with higher NADH activity compared to other XRs. The NADH-dependent of activity of Xyl1 is 25% compared to NADPH [Spathaspora arborariae]; NAD+ [Spathaspora arborariae]; NADH [Spathaspora arborariae]; NADP+ [Spathaspora arborariae]; NADPH [Spathaspora arborariae]
KM: 0.0659 mM for NADPH (recombinant enzyme, pH 6.0, 30°C) [Spathaspora arborariae]; 53.3 mM for D-xylose (recombinant enzyme, pH 6.0, 30°C) [Spathaspora arborariae]
Specific activity: 0.118 µmol/min/mg (native enzyme, substrate xylose and NADH, pH 6.0, 30°C) [Spathaspora arborariae]; 0.455 µmol/min/mg (native enzyme, substrate xylose and NADPH, pH 6.0, 30°C) [Spathaspora arborariae]; 5.12 µmol/min/mg (recombinant enzyme expressed in Saccharomyces cerevisiae strain CEN.PK2-1C, co-expressed with xylitol dehydrogenase from Spathaspora passalidarum strain UFMG-CM-Y474, substrate xylose and NADH, pH 6.0, 30°C) [Spathaspora arborariae]
Variants: combination of xylose reductase from Spathaspora arborariae with xylitol dehydrogenase from Spathaspora passalidarum to promote xylose consumption and fermentation into xylitol in Saccharomyces cerevisiae. Recombinant co-expression of Spathaspora arborariae xylose reductase gene (SaXYL1) that accepts both NADH and NADPH as co-substrates, and of Spathaspora arborariae strain UFMG-HM.19.1AT NADPH-dependent xylose reductase (SpXYL1.1 gene) or the SpXYL2.2 gene from Spathaspora passalidarum strain UFMG-CM-Y474 in a Saccharomyces cerevisiae strain overexpressing the native XKS1 gene encoding xylulokinase, as well as being deleted in the alkaline phosphatase encoded by the PHO13 gene. Strains expressing the Spathaspora enzymes consumes xylose with xylitol as the major fermentation product. Higher specific growth rates, xylose consumption, and xylitol volumetric productivities are obtained by the co-expression of the SaXYL1 and SpXYL2.2 genes, when compared with the co-expression of the NADPH-dependent SpXYL1.1 xylose reductase. During glucose-xylose co-fermentation by the strain with co-expression of the SaXYL1 and SpXYL2.2 genes, both ethanol and xylitol are produced efficiently. Method development and evaluation, detailed overview [Spathaspora arborariae]
pH optimum: 6 (assay at) [Spathaspora arborariae]
Temperature optimum: 30 °C (assay at) [Spathaspora arborariae]
Cloning: gene SpXYL1.1, recombinant expression of the enzyme in Saccharomyces cerevisiae strain CEN.PK2-1C (MATa leu2-3112 ura3-52 trp1-289 his3-DELTA1 MAL2-8c SUC2), subcloning in Escherichia coli strain DH5alpha, co-expression with xylitol dehydrogenase from Spathaspora passalidarum strain UFMG-CM-Y474 [Spathaspora arborariae]
Names used: SaXYL1 [Spathaspora arborariae]; SpXYL1.1 [Spathaspora arborariae]; xylose reductase [Spathaspora arborariae]